# TCA cycle (ubiquinol-9) (PW001009)

Organism: Escherichia coli K-12 MG1655
Source: ECMDB

## Proteins
2-oxoglutarate dehydrogenase E1 component (sucA, b0726, P0AFG3); Aconitate hydratase 1 (acnA, b1276, P25516); Aconitate hydratase 2 (acnB, b0118, P36683); Citrate synthase (gltA, b0720, P0ABH7); Dihydrolipoyl dehydrogenase (lpdA, b0116, P0A9P0); Dihydrolipoyllysine-residue succinyltransferase component of 2-oxoglutarate dehydrogenase complex (sucB, b0727, P0AFG6); Fumarate hydratase class I, aerobic (fumA, b1612, P0AC33); Fumarate hydratase class I, anaerobic (fumB, b4122, P14407); Fumarate hydratase class II (fumC, b1611, P05042); Isocitrate dehydrogenase [NADP] (icd, b1136, P08200); Malate dehydrogenase (mdh, b3236, P61889); Malate:quinone oxidoreductase (mqo, b2210, P33940); Succinate dehydrogenase cytochrome b556 subunit (sdhC, b0721, P69054); Succinate dehydrogenase flavoprotein subunit (sdhA, b0723, P0AC41); Succinate dehydrogenase hydrophobic membrane anchor subunit (sdhD, b0722, P0AC44); Succinate dehydrogenase iron-sulfur subunit (sdhB, b0724, P07014); Succinyl-CoA ligase [ADP-forming] subunit alpha (sucD, b0729, P0AGE9); Succinyl-CoA ligase [ADP-forming] subunit beta (sucC, b0728, P0A836)

## Metabolites
ADP; Acetyl-CoA; Adenosine triphosphate; Carbon dioxide; Citric acid; Coenzyme A; D-threo-Isocitric acid; FAD; Fumaric acid; Hydrogen ion; Hydroquinone; L-Malic acid; NAD; NADH; NADP; NADPH; Oxalacetic acid; Oxoglutaric acid; Phosphate; Quinone; Succinic acid; Succinyl-CoA; Ubiquinol-9; Water; cis-Aconitic acid; ferroheme b

## Reactions of these enzymes among the pathway's metabolites
1. Oxoglutaric acid + NAD + Coenzyme A => NADH + Carbon dioxide + Succinyl-CoA; enzyme: 2-oxoglutarate dehydrogenase E1 component (sucA), Dihydrolipoyl dehydrogenase (lpdA), Dihydrolipoyllysine-residue succinyltransferase component of 2-oxoglutarate dehydrogenase complex (sucB)
2. Succinyl-CoA + Adenosine diphosphate + Phosphate + ADP => Adenosine triphosphate + Coenzyme A + Succinic acid; enzyme: Succinyl-CoA ligase [ADP-forming] subunit alpha (sucD), Succinyl-CoA ligase [ADP-forming] subunit beta (sucC)
3. Succinyl-CoA + Adenosine diphosphate + Phosphate => Adenosine triphosphate + Coenzyme A + Succinic acid; enzyme: Succinyl-CoA ligase [ADP-forming] subunit alpha (sucD), Succinyl-CoA ligase [ADP-forming] subunit beta (sucC)
4. Citric acid <=> cis-Aconitic acid + Water (R01325; PMID 21988831); enzyme: Aconitate hydratase 1 (acnA), Aconitate hydratase 2 (acnB)
5. Water + cis-Aconitic acid <=> Citric acid; enzyme: Aconitate hydratase 1 (acnA), Aconitate hydratase 2 (acnB)
6. cis-Aconitic acid + Water => D-threo-Isocitric acid; enzyme: Aconitate hydratase 1 (acnA), Aconitate hydratase 2 (acnB)
7. D-threo-Isocitric acid + NADP => Carbon dioxide + NADPH + Oxoglutaric acid; enzyme: Isocitrate dehydrogenase [NADP] (icd)
8. Oxalacetic acid + Water + Acetyl-CoA => Citric acid + Coenzyme A + Hydrogen Ion; enzyme: Citrate synthase (gltA)
9. Fumaric acid + Water => L-Malic acid; enzyme: Fumarate hydratase class I, aerobic (fumA), Fumarate hydratase class I, anaerobic (fumB), Fumarate hydratase class II (fumC)
10. L-Malic acid => Fumaric acid + Water (PMID 22102590); enzyme: Fumarate hydratase class I, aerobic (fumA)
11. L-Malic acid + NAD => Oxalacetic acid + NADH (PMID 22102590); enzyme: Malate dehydrogenase (mdh)
12. L-Malic acid + Quinone => Oxalacetic acid + Hydroquinone; enzyme: Malate:quinone oxidoreductase (mqo)